ABCB8 (ATP-binding cassette, sub-family B (MDR/TAP), member 8)
Signalling relations curated in SPIKE. Organism: Homo sapiens.

Interacts with: NOA1 (Y2H) [PMID 16169070, 17145710]; SAT1 (IP) [PMID 16169070]